A KEGG ortholog group

Diseases:
Camptodactyly-arthropathy-coxa vara-pericarditis syndrome (H00526)

Functional classification:
KEGG Orthology (KO) > Brite Hierarchies > Protein families: signaling and cellular processes > Proteoglycans
Proteoglycans > Extracellular matrix (ECM) proteoglycans > Others

Name of this ortholog: proteoglycan 4
KEGG ortholog K24286
Symbol: PRG4

Genes in model organisms:
Homo sapiens (human): PRG4
Rattus norvegicus (rat): Prg4

References:
Flannery CR et al. Articular cartilage superficial zone protein (SZP) is homologous to megakaryocyte stimulating factor precursor and Is a multifunctional proteoglycan with potential growth-promoting, cytoprotective, and lubricating properties in cartilage metabolism. Biochem Biophys Res Commun 254:535-41 (1999) PMID:9920774
